Target: NUDT14
Organism: Homo sapiens
Identifier: O95848
Protein name: Uridine diphosphate glucose pyrophosphatase NUDT14

Regulation collected from pathway and interaction resources:
1. ARAF (Serine/threonine-protein kinase A-Raf) acts on NUDT14 [HPRD, PhosphoPoint, SPIKE; PMID 12620389, 17145710]
2. RAF1 (RAF proto-oncogene serine/threonine-protein kinase) acts on NUDT14 [HPRD, PhosphoPoint, SPIKE; PMID 12620389, 17145710]
3. Binding partners, no direction known: LNX1 [HuRI, IntAct; PMID 25416956, 32296183]; NIF3L1 [HuRI, IntAct; PMID 25416956, 32296183]; NUDT14 [HINT, HuRI, IntAct; PMID 38635563, 25416956, 31515488, 32296183]

Intercellular roles and location: intracellular